EC 1.1.1.203: uronate dehydrogenase (BRENDA) (part 3 of 3)

Li, Y.; Xue, Y.; Cao, Z.; Zhou, T.; Alnadari, F. Characterization of a uronate dehydrogenase from Thermobispora bispora for production of glucaric acid from hemicellulose substrate (2018), World J. Microbiol. Biotechnol., 34, 102 .
Organisms: Thermobispora bispora, Thermobispora bispora DSM 43833
Protein: Tbis_1085 (D6Y7Y8) [Thermobispora bispora, Thermobispora bispora DSM 43833]
Substrates and products: D-galacturonic acid + NAD+ -> D-galactaric acid + NADH + H+ [Thermobispora bispora, Thermobispora bispora DSM 43833]; D-glucuronic acid from a beechwood xylan + NAD+ -> D-glucaric acid + NADH + H+ (after 60 min of incubation at 50°C, the enzyme exhibits a conversion ratio for glucuronic acid to the glucaric acid of 84% on chemical reagent and 81.3% on hydrolysates from beechwood xylans formed by xylanase and alpha-glucuronidase) [Thermobispora bispora, Thermobispora bispora DSM 43833]
Cofactors: NAD+ [Thermobispora bispora]
KM: 0.115 mM for NAD+ (at pH 7.0 and 60°C) [Thermobispora bispora]; 0.115 mM for D-galacturonic acid (at pH 7.0 and 60°C) [Thermobispora bispora]; 0.165 mM for D-glucuronic acid from a beechwood xylan (at pH 7.0 and 60°C) [Thermobispora bispora]
kcat: 58.333 s-1 for D-galacturonic acid (at pH 7.0 and 60°C) [Thermobispora bispora]; 65.882 s-1 for D-glucuronic acid from a beechwood xylan (at pH 7.0 and 60°C) [Thermobispora bispora]; 74.667 s-1 for NAD+ (at pH 7.0 and 60°C) [Thermobispora bispora]
kcat/KM: 400.014 mM-1 s-1 for D-glucuronic acid from a beechwood xylan (at pH 7.0 and 60°C) [Thermobispora bispora]; 509.018 mM-1 s-1 for D-galacturonic acid (at pH 7.0 and 60°C) [Thermobispora bispora]; 622.22 mM-1 s-1 for NAD+ (at pH 7.0 and 60°C) [Thermobispora bispora]
Specific activity: 63.4 µmol/min/mg (with D-galaceturonic acid as substrate, at pH 7.0 and 60°C) [Thermobispora bispora]; 95.17 µmol/min/mg (with D-glucuronic acid from a beechwood xylan as substrate, at pH 7.0 and 60°C) [Thermobispora bispora]
Subunits: x * 31000, SDS-PAGE [Thermobispora bispora]; x * 30700, calculated from amino acid sequence [Thermobispora bispora]
pH optimum: 7 [Thermobispora bispora]
pH range: 6-8.5 (more than 40% activity between pH 6.0 and 8.5) [Thermobispora bispora]
Temperature optimum: 60 °C [Thermobispora bispora]
Temperature range: 50-65 °C (about 45% activity at 45°C, about 60% activity at 50°C, 100% activity at 60°C, about 90% activity at 65°C, about 20% activity at 70°C) [Thermobispora bispora]
pH stability: 7-7.5 (after incubation at pH 7.0 and 7.5 for 1 h, the enzyme activity is 98.4 and 96.6%, respectively, but its stability decreases significantly below pH 7.0 or above pH 7.5) [Thermobispora bispora]
Thermal stability: 60-65 °C (the purified enzyme retains over 58% of its activity after holding a pH ranging from 7.0 to 7.5 for 1 h at 60°C. After incubation at 65°C for 1 h, the activity of the enzyme is 6.8% of the original activity) [Thermobispora bispora]
Stability: the enzyme is more active in PBS than in Tris-HCl buffer [Thermobispora bispora]
Cloning: expressed in Escherichia coli BL21(DE3) cells [Thermobispora bispora]
Purification: Ni-affinity chromatography [Thermobispora bispora]
Names used: Udh [Thermobispora bispora]